D-alanyl carrier protein (gene DLTC, UniProt Q1J669, HMDBP13866); also called DCP, D-alanine--poly(phosphoribitol) ligase subunit 2

Organism: Streptococcus pyogenes MGAS10750
Specific function: Carrier protein involved in the D-alanylation of lipoteichoic acid (LTA). The loading of thioester-linked D-alanine onto DltC is catalyzed by D-alanine--D-alanyl carrier protein ligase DltA. The DltC-carried D-alanyl group is further transferred to cell membrane phosphatidylglycerol (PG) by forming an ester bond, probably catalyzed by DltD. D-alanylation of LTA plays an important role in modulating the properties of the cell wall in Gram-positive bacteria, influencing the net charge of the cell wall.
Domains: PP-binding (PF00550)

Pathways:
Cationic antimicrobial peptide (CAMP) resistance (map01503); D-Amino acid metabolism (map00470); lipoteichoic acid biosynthesis; Two-component system (map02020)

Associated metabolites:
Lipoteichoic acid

Gene Ontology:
Biological process: lipoteichoic acid biosynthetic process; cell wall organization
Cellular component: cytoplasm
Molecular function: D-alanyl carrier activity

References:
PMID 16636287